A biochemical reaction

## Equation
S-Adenosyl-L-methionine + 7-(Hydroxymethyl)bacteriochlorophyllide c + H2O <=> 7-(Dihydroxymethyl)bacteriochlorophyllide c + 5'-Deoxyadenosine + L-Methionine

## Compounds
* H2O (C00001, H2O)
* S-Adenosyl-L-methionine (C00019, C15H22N6O5S)
* L-Methionine (C00073, C5H11NO2S)
* 5'-Deoxyadenosine (C05198, C10H13N5O3)
* 7-(Dihydroxymethyl)bacteriochlorophyllide c (C20650, C31H28MgN4O6(R1)(R2))
* 7-(Hydroxymethyl)bacteriochlorophyllide c (C21407, C31H28MgN4O5(R1)(R2))

Name of this reaction: 7-(hydroxymethyl)bacteriochlorophyllide c:S-adenosyl-L-methionine oxidoreductase (C-7(1)-hydroxylating)
KEGG reaction R10437

## Enzymes
* bacteriochlorophyllide c C-71-hydroxylase (EC 1.17.98.2)

## Comment
* the second step of three-step reaction (see R11710, R11484+R10437+R11709)

## Cross-references
* RHEA: 52259
